MNXR180301: rxn954_m

Reaction: L-dehydroascorbic acid + 2 Cytochrome c2 = 2 an oxidized c-type cytochrome + L-ascorbate
Not balanced or not checked.
EC numbers: 1.3.2.3 (L-galactonolactone dehydrogenase)

The same reaction in each source database:
- ModelSEED rxn33348 (rxn954_m): L-Ascorbate + 2 Cytochromes-C-Oxidized = 2 H+ + 2 Cytochrome c2+ + Dehydroascorbate
